mibolerone
Homo sapiens, Comparative Toxicogenomics Database, MeSH C100075

Mibolerone results in decreased expression of mRNA:
- MIR1246, MIR1290, MIR182, MIR196B, MIR221, MIR30A, MIR99A (PMID 25846647)
- MMP7 (PMID 8798622)

Mibolerone results in increased expression of mRNA:
- MIR210, VEGFA (PMID 25846647)
- NKX3-1, PSA (PMID 10537180)
- ADI1 (PMID 17786183)
- KLK3 (PMID 10606230)

Mibolerone results in increased expression of protein:
- KLK2, KLK3 (PMID 10606230)
- ADI1 (PMID 17786183)
- AR (PMID 15661808)

Mibolerone results in increased secretion of protein:
- KLK3 (PMID 25846647)
- PSA (PMID 10537180)

Mibolerone affects the localization of protein:
- AR (PMID 15509168)

Mibolerone binds to protein:
- AR (PMID 12676605)

Mibolerone results in increased activity of protein:
- AR (PMID 8798622)

Mibolerone results in increased localization of protein:
- AR (PMID 15466214)

Mibolerone results in increased phosphorylation of protein:
- AR (PMID 15661808)

Interactions in context:
- [mibolerone binds to and results in increased activity of AR protein] inhibits the reaction [ETS1 protein results in increased expression of MMP1 mRNA] (PMID 8798622)
- [mibolerone binds to and results in increased activity of AR protein] inhibits the reaction [ETV4 protein results in increased expression of MMP1 mRNA] (PMID 8798622)
- [mibolerone binds to and results in increased activity of AR protein] inhibits the reaction [ETV5 protein results in increased expression of MMP1 mRNA] (PMID 8798622)
- mibolerone inhibits the reaction [bicalutamide results in increased expression of AR protein] (PMID 17723170)
- mibolerone promotes the reaction [SP1 protein binds to AR protein] (PMID 15661808)
- nilutamide inhibits the reaction [mibolerone affects the localization of AR protein] (PMID 15509168)
- pyrazolanthrone affects the reaction [Quercetin inhibits the reaction [mibolerone results in increased expression of AR protein]] (PMID 20148354)
- Quercetin affects the reaction [mibolerone affects the localization of AR protein] (PMID 15661808)
- [Quercetin co-treated with mibolerone] promotes the reaction [AR protein binds to JUN protein] (PMID 20148354)
- [Quercetin co-treated with mibolerone] promotes the reaction [SP1 protein binds to JUN protein binds to AR protein] (PMID 20148354)
- Quercetin inhibits the reaction [mibolerone results in increased expression of AR protein] (PMID 20148354)
- Quercetin inhibits the reaction [mibolerone results in increased phosphorylation of AR protein] (PMID 15661808)
- Quercetin promotes the reaction [mibolerone promotes the reaction [SP1 protein binds to AR protein]] (PMID 15661808)
- retigeric acid B inhibits the reaction [mibolerone results in increased expression of AR protein] (PMID 20692244)
- pyrazolanthrone inhibits the reaction [[Quercetin co-treated with mibolerone] results in increased phosphorylation of JUN protein] (PMID 20148354)
- [Quercetin co-treated with mibolerone] promotes the reaction [SP1 protein binds to JUN protein] (PMID 20148354)
- [Quercetin co-treated with mibolerone] results in increased phosphorylation of JUN protein (PMID 20148354)
- Resveratrol inhibits the reaction [mibolerone results in increased expression of KLK2 protein] (PMID 10606230)
- methylselenic acid inhibits the reaction [mibolerone results in increased expression of KLK3 mRNA] (PMID 15141018)
- mibolerone inhibits the reaction [bicalutamide results in increased expression of KLK3 protein] (PMID 17723170)
- Resveratrol inhibits the reaction [mibolerone results in increased expression of KLK3 mRNA] (PMID 10606230)
- Resveratrol inhibits the reaction [mibolerone results in increased expression of KLK3 protein] (PMID 10606230)
- mibolerone inhibits the reaction [Tetradecanoylphorbol Acetate results in increased expression of MMP1 mRNA] (PMID 8798622)
- mibolerone inhibits the reaction [Tetradecanoylphorbol Acetate results in increased expression of MMP3 mRNA] (PMID 8798622)
- Flufenamic Acid inhibits the reaction [mibolerone results in increased expression of NKX3-1 mRNA] (PMID 10537180)
- Piroxicam inhibits the reaction [mibolerone results in increased expression of NKX3-1 mRNA] (PMID 10537180)
- Flufenamic Acid inhibits the reaction [mibolerone results in increased expression of and results in increased secretion of PSA protein] (PMID 10537180)
- Flufenamic Acid inhibits the reaction [mibolerone results in increased expression of PSA mRNA] (PMID 10537180)
- Piroxicam inhibits the reaction [mibolerone results in increased expression of and results in increased secretion of PSA protein] (PMID 10537180)
- tolfenamic acid inhibits the reaction [mibolerone results in increased expression of and results in increased secretion of PSA protein] (PMID 10537180)
- mibolerone promotes the reaction [SLC5A5 protein results in increased uptake of Sodium Iodide] (PMID 14633711)
- perchlorate inhibits the reaction [mibolerone promotes the reaction [SLC5A5 protein results in increased uptake of Sodium Iodide]] (PMID 14633711)

Effects on cell and tissue processes:
- decursin inhibits the reaction [mibolerone results in decreased cell differentiation], in Prostate, Cell Line, Tumor (PMID 17723170)
- mibolerone results in decreased cell differentiation, in Prostate, Cell Line, Tumor (PMID 17723170)
- decursin inhibits the reaction [mibolerone results in increased cell population proliferation], in Prostate, Cell Line, Tumor (PMID 17723170)
- mibolerone results in increased cell population proliferation, in Prostate, Cell Line, Tumor (PMID 17723170)
- mibolerone results in increased positive regulation of cell population proliferation, in Prostate, Cell Line, Tumor (PMID 25846647)
